A drug

## Properties
Formula: C6504H10004N1716O2036S46
Exact mass: 146195.9181
Mol weight: 146286.37
Type: Peptide Monoclonal antibody
Sequence: (Heavy chain) QVQLVQSGVE VKKPGASVKV SCKASGYTFT NYYMYWVRQA PGQGLEWMGG INPSNGGTNF NEKFKNRVTL TTDSSTTTAY MELKSLQFDD TAVYYCARRD YRFDMGFDYW GQGTTVTVSS ASTKGPSVFP LAPCSRSTSE STAALGCLVK DYFPEPVTVS WNSGALTSGV HTFPAVLQSS GLYSLSSVVT VPSSSLGTKT YTCNVDHKPS NTKVDKRVES KYGPPCPPCP APEFLGGPSV FLFPPKPKDT LMISRTPEVT CVVVDVSQED PEVQFNWYVD GVEVHNAKTK PREEQFNSTY RVVSVLTVLH QDWLNGKEYK CKVSNKGLPS SIEKTISKAK GQPREPQVYT LPPSQEEMTK NQVSLTCLVK GFYPSDIAVE WESNGQPENN YKTTPPVLDS DGSFFLYSRL TVDKSRWQEG NVFSCSVMHE ALHNHYTQKS LSLSLGK (Light chain) EIVLTQSPAT LSLSPGERAT LSCRASKGVS TSGYSYLHWY QQKPGQAPRL LIYLASYLES GVPARFSGSG SGTDFTLTIS SLEPEDFAVY YCQHSRDLPL TFGGGTKVEI KRTVAAPSVF IFPPSDEQLK SGTASVVCLL NNFYPREAKV QWKVDNALQS GNSQESVTEQ DSKDSTYSLS STLTLSKADY EKHKVYACEV THQGLSSPVT KSFNRGEC (Disulfide bridge: H22-H96, H134-L218, H147-H203, H226-H'226, H229-H'229, H261-H321, H367-H425, H'22-H'96, H'134-L'218, H'147-H'203, H'261-H'321, H'367-H'425, L23-L92, L138-L198, L'23-L'92, L'138-L'198)

## Efficacy
Antineoplastic, Immune checkpoint inhibitor, Anti-PD-1 antibody

## Diseases
Melanoma
Non-small cell lung cancer (PD-L1 expressed)
Head and neck squamous cell carcinoma (PD-L1 expressed)
Head and neck squamous cell carcinoma
Hodgkin lymphoma
Mediastinal large B-cell lymphoma
Urothelial carcinoma
Solid tumor (MSI-H or dMMR)
Colorectal cancer (MSI-H)
Gastric cancer (HER2 positive)
Esophageal cancer (PD-L1 expressed)
Cervical cancer (PD-L1 expressed)
Hepatocellular carcinoma
Merkel cell carcinoma
Renal cell carcinoma
Endometrial carcinoma (MSI-H or dMMR)
Solid tumor (TMB-H)
Cutaneous squamous cell carcinoma
Breast cancer (triple negative, PD-L1 expressed)

## Targets
PDCD1 (PD1, CD279)

## Pathways of the targets
Cell adhesion molecule (CAM) interaction (hsa04514)
T cell receptor signaling pathway (hsa04660)
PD-L1 expression and PD-1 checkpoint pathway in cancer (hsa05235)

## Class
Antineoplastic
DG02938  Immune checkpoint inhibitor

This drug is Pembrolizumab (USAN).
KEGG drug D10574
Also called: Pembrolizumab (genetical recombination) (JAN); Keytruda (TN)

## Classification
Anatomical Therapeutic Chemical (ATC) classification > L ANTINEOPLASTIC AND IMMUNOMODULATING AGENTS > L01 ANTINEOPLASTIC AGENTS > L01F MONOCLONAL ANTIBODIES AND ANTIBODY DRUG CONJUGATES > L01FF PD-1/PD-L1 (Programmed cell death protein 1/death ligand 1) inhibitors > L01FF02 Pembrolizumab
USP drug classification > Antineoplastics > Monoclonal Antibody/Antibody-Drug Conjugate > Anti-PD1 Antibodies > Pembrolizumab
Therapeutic category of drugs in Japan > 4  Agents affecting cellular function > 42  Antineoplastics > 429  Miscellaneous > 4291  Other Antitumors
Drug groups > Antineoplastic > DG02938  Immune checkpoint inhibitor
Drug classes > Antineoplastic > DG02938  Immune checkpoint inhibitor
Target-based classification of drugs > Cell surface molecules and ligands > Other cell surface molecules > Immune checkpoints > PDCD1 (PD1, CD279)
New drug approvals in the USA [br08319.html] > New molecular entities and new therapeutic biological products
New drug approvals in Europe [br08329.html] > European public assessment reports (EPAR) authorised medicine
New drug approvals in Japan [br08318.html] > Drugs with new active ingredients
New drug approvals in the USA, Europe and Japan [br08328.html] > Approval dates by FDA, EMA and PMDA
Pharmacogenomic biomarkers [br08341.html] > Somatic variations in targeted cancer therapies

## Comment
Therapeutic category: 4291
ATC code: L01FF02
Product: D10574<JP/US>
Product (mixture): D13168<US>

## Cross-references
CAS: 1374853-91-4
PubChem: 254741536
